arabinan degradation locus of Bacteroides thetaiotaomicron (PUL0228)
============================================================

Experimentally studied polysaccharide utilization locus (dbCAN-PUL).
Substrate: arabinan
Direction: degradation
Organism: Bacteroides thetaiotaomicron
Genome: AE015928.1, 432012-455321
Loci: BT_0360-BT_0369
Evidence: qRT-PCR, enzyme activity assay, high performance anion exchange chromatography
PMID: 22686399+21339299
CAZyme families: GH43|GH43_4,GH43_4,GH51,GH43_29
Paper: Prioritization of a plant polysaccharide over a mucus carbohydrate is enforced by a Bacteroides hybrid two-component system. 22686399, Mol Microbiol. 2012 Aug;85(3):478-91. doi: 10.1111/j.1365-2958.2012.08123.x. Epub 2012 Jul 5.

Bacteroides is a dominant genus within the intestinal microbiota of healthy humans. Key adaptations of the Bacteroides to the dynamic intestinal ecosystem include a diverse repertoire of genes involved in sensing and processing numerous diet- and host-derived polysaccharides. One such adaptation is the carbohydrate-sensing hybrid two-component system (HTCS) family of signalling sensors, which has been widely expanded within the Bacteroides. Using Bacteroides thetaiotaomicron as a model, we have created a chimeric HTCS consisting of the well-characterized sensing domain of one HTCS, BT1754, and the regulatory domain of another HTCS, BT0366, to explore the regulatory capabilities of these molecules. We found that the BT0366 regulatory region directly binds to and mediates induction of the adjacent polysaccharide utilization locus (PUL) using whole-genome transcriptional profiling after inducing signalling through our chimeric protein. We also found that BT0366 activation simultaneously leads to repression of distal PULs involved in mucus carbohydrate consumption. These results suggest a novel mechanism by which an HTCS enforces a nutrient hierarchy within the Bacteroides via induction and repression of multiple PULs. Thus, hybrid two-component systems provide a mechanism for prioritizing consumption of carbohydrates through simultaneous binding and regulation of multiple polysaccharide utilization loci.

Genes in order:

BT_0360, 1-1926 (-): CAZyme, GH43 + GH43_4
BT_0361, 1961-3766 (-)
BT_0362, 3792-6941 (-): transporter, TC 1.B.14.6.1
BT_0363, 6946-8721 (-)
BT_0364, 8734-11817 (-): transporter, TC 1.B.14.6.1
BT_0365, 11837-14116 (-)
BT_0366, 14376-18638 (-): transcription factor, HTH_AraC,HTH_AraC,DBD-SUPERFAMILY + 0035607
BT_0367, 18794-20335 (+): CAZyme, GH43_4
BT_0368, 20361-22343 (+): CAZyme, GH51
BT_0369, 22345-23310 (+): CAZyme, GH43_29